Type: synthetic organic, approved drug

Targets:
1. sodium/potassium-transporting ATPase subunit α-1 [ATP1A1] (inhibitor, inhibition, family selective; human)
2. sodium/potassium-transporting ATPase subunit α-1 (inhibitor, inhibition, family selective; pIC50 8.1; dog; PMID 8421289)

Ligand: digitoxin